Polypeptide chain elongation in Penicillium rubens (strain ATCC 28089 / DSM 1075 / NRRL 1951 / Wisconsin 54-1255) (Penicillium chrysogenum)

Class: Protein biosynthesis

Member: Elongation factor G, mitochondrial, gene mef1, UniProt B6H460
  Location: Mitochondrion
  Function: Mitochondrial GTPase that catalyzes the GTP-dependent ribosomal translocation step during translation elongation. During this step, the ribosome changes from the pre-translocational (PRE) to the post-translocational (POST) state as the newly formed A-site-bound peptidyl-tRNA and P-site-bound deacylated tRNA move to the P and E sites, respectively. Catalyzes the coordinated movement of the two tRNA molecules, the mRNA and conformational changes in the ribosome.
  Evidence for the pathway: by sequence model
